LINC01356 (Homo sapiens): relations recorded in Comparative Toxicogenomics Database

LINC01356 is affected by BKM120 [PMID 36139627]; Lactic Acid [PMID 30851411]; aristolochic acid A [PMID 33212167]; sodium arsenite [PMID 22714537]; sotorasib [PMID 36139627]; trametinib [PMID 36139627].